uroporphyrinogen III synthase (Uroporphyrinogen-III synthase, hemD, UniProt P09126)

Organism: Escherichia coli K-12
EC: 4.2.1.75

Function
Involved in uroporphyrinogen-III synthase activity. Catalyzes cyclization of the linear tetrapyrrole, hydroxymethylbilane, to the macrocyclic uroporphyrinogen III.

Reactions catalysed
Hydroxymethylbilane => Water + Uroporphyrinogen III